Type: protein
Organism: Homo sapiens

Curated causal relations that act on it:
1. TRIM39 (E3 ubiquitin-protein ligase TRIM39) stabilizes [this protein] by binding.
  Evidence (PMID 19100260; Homo sapiens, HEK-293 cell): TRIM39 stabilizes MOAP-1 by inhibiting the poly-ubiquitination process of MOAP-1.In this study, we report the identification and characterization of TRIM39 as a binding partner of MOAP-1. TRIM39 is the first regulator of MOAP-1 protein stability identified.
2. FZR1 (Fizzy-related protein homolog) destabilizes [this protein] by binding.
  Evidence (PMID 22529100; Homo sapiens, HeLa cell): MOAP-1 is an APC/CCdh1 substrate. Here, we identify MOAP-1 as a novel APC/CCdh1 substrate. MOAP-1 is degraded during G1 by APC/CCdh1, and this degradation is inhibited by Trim39 acting on the APC/C.
3. APC-c (complex: CDC27, CDC16, CDC26, ANAPC13, ANAPC1, ANAPC11, CDC23, ANAPC7, ANAPC5, ANAPC4, ANAPC2, ANAPC10) destabilizes [this protein] by polyubiquitination.
  Evidence (PMID 22529100; Homo sapiens, HeLa cell): MOAP-1 is an APC/CCdh1 substrate. Here, we identify MOAP-1 as a novel APC/CCdh1 substrate. MOAP-1 is degraded during G1 by APC/CCdh1, and this degradation is inhibited by Trim39 acting on the APC/C.
4. UBR5 (E3 ubiquitin-protein ligase UBR5) destabilizes [this protein] by ubiquitination.
  Evidence (PMID 27721409; Homo sapiens): We demonstrate that UBR5 interacts physically with MOAP-1, ubiquitylates MOAP-1 in vitro and inhibits MOAP-1 stability in cultured cells.

Regulated entity: MOAP1
Identifier: Q96BY2
Protein name: Modulator of apoptosis 1